Pathway figure: Overall metabolic engineering strategies for theanine overproduction in E.coli
Paper: Pathway engineering of Escherichia coli for one-step fermentative production of L-theanine from sugars and ethylamine. Xiaoguang Fan, et al. Metab Eng Commun. 2020 Dec;11:e00151. PMC7677707, F1
Automatic matches of the figure's words to Homo sapiens gene names (unchecked): TH, THADA, TFPI

Caption: Overall metabolic engineering strategies for theanine overproduction in E.coli. ppc: pyruvate carboxylase gene; gltA: citrate synthase gene; sucCD: succinyl-CoA synthetase gene; pckA: phosphoenolpyruvate carboxykinase gene from M. succiniciproducens; cgl0689: pyruvate carboxylase gene from C. glutamicum GDK-9; cgl2079: glutamate dehydrogenase gene from C. glutamicum GDK-9; gmas: γ-glutamylmethylamide synthase gene from P. aminovorans.
